A KEGG ortholog group

[Pathways]
  Wnt signaling pathway (map04310)
  Notch signaling pathway (map04330)
  Pathways in cancer (map05200)
  Chronic myeloid leukemia (map05220)

[Diseases]
  4p deletion syndrome (H01773)
  Hypotonia, ataxia, developmental delay, and tooth enamel defect syndrome (H02619)

[Functional classification]
  KEGG Orthology (KO) > Brite Hierarchies > Protein families: genetic information processing > Membrane trafficking
  KEGG Orthology (KO) > Brite Hierarchies > Protein families: genetic information processing > Chromosome and associated proteins
  Enzymes > 1. Oxidoreductases > 1.1  Acting on the CH-OH group of donors > 1.1.1  With NAD+ or NADP+ as acceptor > 1.1.1.428  4-methylthio 2-oxobutanoate reductase (NADH)
  Membrane trafficking > Endocytosis > Macropinocytosis > Others
  Chromosome and associated proteins > Eukaryotic type > Gene silencing > Other gene silencing factors

This ortholog is C-terminal binding protein.
KEGG ortholog K04496
Symbol: CTBP
EC: 1.1.1.428

[Genes in model organisms]
  Homo sapiens (human): CTBP1, CTBP2
  Mus musculus (house mouse): Ctbp1, Ctbp2
  Drosophila melanogaster (fruit fly): CtBP
  Caenorhabditis elegans (nematode): ctbp-1
  Rattus norvegicus (rat): Ctbp1, Ctbp2
  Danio rerio (zebrafish): ctbp2l, ctbp1l, ctbp2a, ctbp1

[References]
  Schaeper U et al. Molecular cloning and characterization of a cellular phosphoprotein that interacts with a conserved C-terminal domain of adenovirus E1A involved in negative modulation of oncogenic transformation. Proc Natl Acad Sci U S A 92:10467-71 (1995) PMID:7479821
  Achouri Y et al. 2-Keto-4-methylthiobutyrate, an intermediate in the methionine salvage pathway, is a good substrate for CtBP1. Biochem Biophys Res Commun 352:903-6 (2007) doi:10.1016/j.bbrc.2006.11.111
